Organism: Arabidopsis thaliana
Source: PlantGSEA

Genes (117):
- ABCC4 (multidrug resistance-associated protein 4)
- ACA10 (autoinhibited Ca(2+)-ATPase 10)
- AIG2 (AIG2-like (avirulence induced gene) family protein)
- APG2 (Sec-independent periplasmic protein translocase)
- ASG5 (Protein kinase superfamily protein)
- AT1G04350 (2-oxoglutarate (2OG) and Fe(II)-dependent oxygenase superfamily protein)
- AT1G09330 (golgi apparatus membrane protein-like protein ECHIDNA protein)
- AT1G26380 (FAD-binding Berberine family protein)
- AT1G32160 (beta-casein (DUF760))
- AT1G44000 (STAY-GREEN-like protein)
- AT1G44920 (uncharacterized protein)
- AT1G50740 (Transmembrane proteins 14C)
- AT1G55210 (Disease resistance-responsive (dirigent-like protein) family protein)
- AT1G56230 (enolase (DUF1399))
- AT1G64355 (1-acyl-sn-glycerol-3-phosphate acyltransferase)
- AT1G69840 (SPFH/Band 7/PHB domain-containing membrane-associated protein family)
- AT1G70590 (F-box family protein)
- AT1G70810 (Calcium-dependent lipid-binding (CaLB domain) family protein)
- AT1G74730 (transmembrane protein, putative (DUF1118))
- AT1G75170 (Sec14p-like phosphatidylinositol transfer family protein)
- AT1G76110 (HMG (high mobility group) box protein with ARID/BRIGHT DNA-binding domain-containing protein)
- AT2G04039 (DUF2996 family protein)
- AT2G04400 (Aldolase-type TIM barrel family protein)
- AT2G19730 (Ribosomal L28e protein family)
- AT2G21960 (uncharacterized protein)
- AT2G29360 (NAD(P)-binding Rossmann-fold superfamily protein)
- AT2G32240 (early endosome antigen)
- AT2G34250 (SecY protein transport family protein)
- AT2G36330 (Uncharacterized protein family (UPF0497))
- AT2G45710 (Zinc-binding ribosomal protein family protein)
- AT3G09200 (Ribosomal protein L10 family protein)
- AT3G17410 (Protein kinase superfamily protein)
- AT3G19800 (E3 ubiquitin-protein ligase, putative (DUF177))
- AT3G19850 (Phototropic-responsive NPH3 family protein)
- AT3G48420 (Haloacid dehalogenase-like hydrolase (HAD) superfamily protein)
- AT3G51440 (Calcium-dependent phosphotriesterase superfamily protein)
- AT3G57480 (zinc finger (C2H2 type, AN1-like) family protein)
- AT3G58600 (Adaptin ear-binding coat-associated protein 1 NECAP-1)
- AT3G60450 (Phosphoglycerate mutase family protein)
- AT4G02530 (chloroplast thylakoid lumen protein)
- AT4G17560 (Ribosomal protein L19 family protein)
- AT4G22820 (A20/AN1-like zinc finger family protein)
- AT4G23885 (uncharacterized protein)
- AT4G28025 (uncharacterized protein)
- AT4G28400 (Protein phosphatase 2C family protein)
- AT5G06750 (Protein phosphatase 2C family protein)
- AT5G10190 (Major facilitator superfamily protein)
- AT5G13770 (Pentatricopeptide repeat (PPR-like) superfamily protein)
- AT5G14970 (seed maturation-like protein)
- AT5G23540 (Mov34/MPN/PAD-1 family protein)
- AT5G27850 (Ribosomal protein L18e/L15 superfamily protein)
- AT5G38520 (alpha/beta-Hydrolases superfamily protein)
- AT5G48540 (receptor-like protein kinase-related family protein)
- AT5G52650 (RNA binding Plectin/S10 domain-containing protein)
- AT5G52810 (NAD(P)-binding Rossmann-fold superfamily protein)
- AT5G60270 (Concanavalin A-like lectin protein kinase family protein)
- ATARCA (Transducin/WD40 repeat-like superfamily protein)
- ATPC1 (ATPase, F1 complex, gamma subunit protein)
- ATSTE14B (Isoprenylcysteine carboxyl methyltransferase (ICMT) family)
- BGL2 (beta-1,3-glucanase 2)
- CRB (chloroplast RNA binding protein)
- CRK2 (cysteine-rich RLK (RECEPTOR-like protein kinase) 2)
- CRT1b (calreticulin 1b)
- CYP71B24 (cytochrome P450, family 71, subfamily B, polypeptide 24)
- CYP83B1 (cytochrome P450, family 83, subfamily B, polypeptide 1)
- CYP97A3 (cytochrome P450, family 97, subfamily A, polypeptide 3)
- emb2386 (Ribosomal protein L19e family protein)
- ERD1 (Clp ATPase)
- FNR1 (ferredoxin-NADP[+]-oxidoreductase 1)
- GAPB (glyceraldehyde-3-phosphate dehydrogenase B subunit)
- GH9C2 (glycosyl hydrolase 9C2)
- HCEF1 (high cyclic electron flow 1)
- KT2 (potassium transporter 2)
- Lhca5 (photosystem I light harvesting complex protein 5)
- Lhca6 (PSI type II chlorophyll a/b-binding protein (Lhca2*1))
- LHCB6 (light harvesting complex photosystem II subunit 6)
- LPD1 (lipoamide dehydrogenase 1)
- MC1 (metacaspase 1)
- MKK5 (MAP kinase kinase 5)
- mtACP2 (mitochondrial acyl carrier protein 2)
- NADP-ME2 (NADP-malic enzyme 2)
- NDA2 (alternative NAD(P)H dehydrogenase 2)
- NDB2 (NAD(P)H dehydrogenase B2)
- NHL12 (NDR1/HIN1-like 12)
- NIMIN1 (NIM1-interacting 1)
- NPR1 (regulatory protein (NPR1))
- P40 (40s ribosomal protein SA)
- PDIL1-3 (PDI-like 1-3)
- PEN3
- PETC (photosynthetic electron transfer C)
- PGR5-LIKE A (PGR5-LIKE A)
- PLDGAMMA3 (phospholipase D gamma 3)
- PNG1 (peptide-N-glycanase 1)
- PPD1
- PR1 (pathogenesis-related protein 1)
- PRK (phosphoribulokinase)
- PSAD-1 (photosystem I subunit D-1)
- PSAE-1 (Photosystem I reaction centre subunit IV / PsaE protein)
- PSAF (photosystem I subunit F)
- PSAG (photosystem I subunit G)
- PSBO1 (PS II oxygen-evolving complex 1)
- PSBQA (photosystem II subunit QA)
- PSBW (photosystem II reaction center W)
- PSBX (photosystem II subunit X)
- RHA1
- RK3 (receptor kinase 3)
- RLP23 (receptor like protein 23)
- RPS6 (disease resistance protein (TIR-NBS-LRR class) family)
- RR14 (response regulator 14)
- SHD (Chaperone protein htpG family protein)
- SQE3 (squalene epoxidase 3)
- STP4 (sugar transporter 4)
- UGT88A1 (UDP-glucosyl transferase 88A1)
- VAR1 (FtsH extracellular protease family)
- VPS28-1 (vacuolar protein sorting-associated protein-like protein)
- VSR7 (VACUOLAR SORTING RECEPTOR 7)
- YLS5 (Class I glutamine amidotransferase-like superfamily protein)

Gene list: ATIAS_PATHOGEN_NETWORK_CLUSTER_5
Enriched GO terms:chloroplast; protein complex; cytosolic part; systemic acquired resistance from  Atias et al. BMC Syst Biol. 2009; 3: 86
Collection: other
